COL6A5: pathway-derived functional interactions
Reactome functional interaction network. Organism: Homo sapiens.

- COL6A5 is functionally linked, without direction, to [same complex] COL6A1, COL6A2.